Pathway figure: Schematic model of the Nrf2–Keap1 signaling pathway
Paper: The emerging role of the Nrf2–Keap1 signaling pathway in cancer. Melba C. Jaramillo, et al. Genes Dev. 2013 Oct 15;27(20):2179-2191. PMC3814639, F2
Possible Homo sapiens genes, matched automatically to the figure's text: CUL3, RBX1, GCLM, MAF, KEAP1

Caption: Schematic model of the Nrf2–Keap1 signaling pathway. Under basal conditions, Keap1 binds to the ETGE and DLG motifs on Nrf2 and brings Nrf2 into Keap1–Cul3–E3 ubiquitin ligase complex, leading to ubiquitination and subsequent degradation of Nrf2. Oxidative stress or electrophiles can cause a conformational change in the Keap1–Cul3–E3 ubiquitin ligase by acting on specific cysteine residues in Keap1. These changes disrupt Nrf2–Keap1 binding at the DLG domain. Nrf2 is stabilized, and free Nrf2 translocates to the nucleus, where it dimerizes with members of the small Maf family and binds to AREs (5′-RTGABNNNGCR-3′) within regulatory regions of a wide variety of cell defense genes, including NQO1, GCLM, HO-1, and MRP1. (E) ETGE; (D) DLG.
